Glyoxylate and dicarboxylate metabolism

Organism: Saccharomyces cerevisiae S288C
Source: YMDB

Proteins
Aconitate hydratase, mitochondrial (ACO1, YLR304C, P19414); Probable aconitate hydratase 2 (ACO2, YJL200C, P39533); Isocitrate lyase (ICL1, YER065C, P28240); Malate synthase 1, glyoxysomal (MLS1, YNL117W, P30952); Malate synthase 2, glyoxysomal (DAL7, YIR031C, P21826); Citrate synthase 3 (CIT3, YPR001W, P43635); Citrate synthase, peroxisomal (CIT2, YCR005C, P08679); Citrate synthase, mitochondrial (CIT1, YNR001C, P00890); C-1-tetrahydrofolate synthase, mitochondrial (MIS1, YBR084W, P09440); C-1-tetrahydrofolate synthase, cytoplasmic (ADE3, YGR204W, P07245); Malate dehydrogenase, cytoplasmic (MDH2, YOL126C, P22133); Formate dehydrogenase 1 (FDH1, YOR388C, Q08911); Malate dehydrogenase, peroxisomal (MDH3, YDL078C, P32419); Putative formate dehydrogenase 2 (FDH2, YPL275W, P0CF35); Probable kynurenine formamidase (BNA7, YDR428C, Q04066); Malate dehydrogenase, mitochondrial (MDH1, YKL085W, P17505)

Metabolites
Isocitric acid; Glyoxylic acid; Citric acid; Oxoglutaric acid; Pyruvic acid; Oxalacetic acid; (S)-Malic acid; Acetyl-CoA; Succinic acid; Glycolaldehyde; Formic acid; propionyl-CoA; Succinyl-CoA; acetoacetyl-CoA; cis-aconitic acid; 4-hydroxy-2-oxoglutaric acid; 3-phospho-D-glyceric acid; glycolic acid; Phosphoglycolic acid; Carbon dioxide; formate; Glyoxylate; pyruvate

Reactions of these enzymes among the pathway's metabolites
1. Glyoxylic acid + Acetyl-CoA + water => Coenzyme A + hydron + (S)-Malic acid; enzyme: Malate synthase 1, glyoxysomal (MLS1), Malate synthase 2, glyoxysomal (DAL7)
2. Acetyl-CoA + water + Oxalacetic acid => hydron + Citric acid + Coenzyme A; enzyme: Citrate synthase, mitochondrial (CIT1)
3. Citric acid => water + cis-aconitic acid; enzyme: Aconitate hydratase, mitochondrial (ACO1)
4. cis-aconitic acid + water <=> Isocitric acid [mitochondrion, cytoplasm]; enzyme: Aconitate hydratase, mitochondrial (ACO1)